MNXR115509: glycyl endopeptidase

Reaction: a peptide with a C-terminal glycine (MNXM148817) + N-terminal L-alpha-amino-acid residue (MNXM729029) = a peptide with an internal glycine (MNXM166807) + H2O (WATER)
Mass and charge balanced.
EC numbers: 3.4.22.25 (glycyl endopeptidase)

The same reaction in each source database:
- MetaCyc 3.4.22.25-RXN: a peptide with an internal glycine + H2O => a peptide with a C-terminal glycine + a peptide
